Fentanyl
Mus musculus, Comparative Toxicogenomics Database, MeSH D005283

Fentanyl results in increased activity of protein:
- CYP2B6 (PMID 35914676)

Fentanyl results in increased phosphorylation of protein:
- Oprm1 (PMID 17240843)
